Organism: Homo sapiens

Regulation collected from pathway and interaction resources:
GUCA1A (Guanylyl cyclase-activating protein 1) activates [this gene product] [Guide2Pharma, HPRD, Wang, scConnect; PMID 9931003]
GUCA1B (Guanylyl cyclase-activating protein 2) activates [this gene product] [Guide2Pharma, HPRD, Wang, scConnect; PMID 9931003]
GUCA2B (Guanylate cyclase activator 2B) acts on [this gene product] [CellTalkDB, Cellinker, Fantom5, HPRD, Ramilowski2015, connectomeDB2020, iTALK; PMID 9698373]
RGS9 (Regulator of G protein signaling 9) inhibits [this gene product] [HPRD, Wang; PMID 11485301]
Signalling regulators without a cited paper, each activates [this gene product]: NCALD [KEGG]
Binding partners, no direction known: FYN [DOMINO, SPIKE; PMID 17474147]

Intercellular roles and location: adhesion, cell adhesion, cell surface, extracellular, intracellular, plasma membrane, plasma membrane transmembrane, transmembrane, transmembrane predicted

Target: GUCY2D
Identifier: Q02846
Protein name: Retinal guanylyl cyclase 1